Pathway figure: Genetic pathways disrupted by ENPP1 deficiency provide insight into mechanisms of osteoporosis, osteomalacia, and paradoxical mineralization
Paper: Genetic pathways disrupted by ENPP1 deficiency provide insight into mechanisms of osteoporosis, osteomalacia, and paradoxical mineralization. Nathan D. Maulding, et al. Bone. ;142:115656-115656. PMC7744330, F3
Possible Homo sapiens genes, matched automatically to the figure's text: FGF23, MYH10, SPP1, PTH, ADAMTS14, ENPP1, COL25A1, CLEC4E, BMP8A, DMP1, NFATC2, RUNX2, BMP3, LRP5, MMP2, PTN, MYLK, THBS2, COL12A1, WNT10B, ITGA11, WNT16, TNN, FNDC1, MMP14, TIMP2, COL3A1, FLRT2, TNXB, THBS3, CILP2, PTCH1, COL16A1, POSTN, COL6A3
Possible Mus musculus genes, matched automatically to the figure's text: Fgf23, Myh10, Spp1, Pth, Adamts14, Enpp1, Col25a1, Clec4e, Bmp8a, Dmp1, Nfatc2, Runx2, Bmp3, Lrp5, Mmp2, Ptn, Mylk, Thbs2, Col12a1, Wnt10b, Itga11, Wnt16, Tnn, Fndc1, Mmp14, Timp2, Col3a1, Flrt2, Tnxb, Thbs3, Cilp2, Ptch1, Col16a1, Postn, Col6a3

Caption: Age dependent bone mineralization pathways in Enpp1 deficiency show a temporal shift of Enpp1 catalytic and non-catalytic activity on gene co-expression networks. Red nodes correlate with Enpp1 transcription, yellow nodes correlate with Plasma PPi measurements, and blue nodes correlate with both. Increasing node size represents increasing significance of differential gene expression, where −log10(p-value) was used to calculate the node’s size. (A) At 10wks, non-catalytic Enpp1 signaling triggers a network containing Fgf23, Opn, Dmp1, and other elements regulating bone formation. Plasma PPi appears less determinative at this stage of development with the exception of Parathyroid hormone and Nfatc2, both of which regulate bone resorption. (B) Co-expression data at 23wks demonstrates the importance of PPi on disease progression with time. At 23 weeks, all the major pathways regulating bone mineralization including the Wnt pathway and matrisomal genes now correlate with plasma PPi. Enpp1 transcription remains correlated to Fgf23 transcription, but intact plasma Fgf23 levels also correlate with plasma PPi at 23 weeks. (For interpretation of the references to color in this figure legend, the reader is referred to the web version of this article.)
